Organism: Homo sapiens
Category: Metabolite Pathway / Metabolic

## Description
Amifostine is a drug that is not metabolized by the human body as determined by current research and biotransformer analysis. Amifostine passes through the liver and is then excreted from the body mainly through the kidney.

## Proteins
Solute carrier organic anion transporter family member 1B1 (SLCO1B1, Q9Y6L6)

## Compounds and other labels in the diagram
Amifostine; Liver

## References
PMID 29126136, PMID 10358072, PMID 10601278, PMID 10644574

Pathway: Amifostine Drug Metabolism (SMP0130669, PW132337)